Organism: Clostridium botulinum (strain Kyoto / Type A2)

Sub-pathway: isopentenyl diphosphate from 1-deoxy-D-xylulose 5-phosphate
Step 1 of 6: 1-deoxy-D-xylulose 5-phosphate reductoisomerase, gene dxr (CLM_2719), UniProt C1FS67, EC 1.1.1.267
  1-deoxy-D-xylulose 5-phosphate + NADPH + H(+) => 2-C-methyl-D-erythritol 4-phosphate + NADP(+) [RHEA:13717]
  Cofactors: Mg(2+), Mn(2+)
  Evidence for the pathway: by sequence model
Step 2 of 6: 2-C-methyl-D-erythritol 4-phosphate cytidylyltransferase, gene ispD (CLM_3975), UniProt C1FMX6, EC 2.7.7.60
  2-C-methyl-D-erythritol 4-phosphate + CTP + H(+) = 4-CDP-2-C-methyl-D-erythritol + diphosphate [RHEA:13429]
  Function: Catalyzes the formation of 4-diphosphocytidyl-2-C-methyl-D-erythritol from CTP and 2-C-methyl-D-erythritol 4-phosphate (MEP).
  Evidence for the pathway: by sequence model
Step 3 of 6: 4-diphosphocytidyl-2-C-methyl-D-erythritol kinase, gene ispE (CLM_0164), UniProt C1FQ79, EC 2.7.1.148
  4-CDP-2-C-methyl-D-erythritol + ATP = 4-CDP-2-C-methyl-D-erythritol 2-phosphate + ADP + H(+) [RHEA:18437]
  Evidence for the pathway: by sequence model
Step 4 of 6: 2-C-methyl-D-erythritol 2,4-cyclodiphosphate synthase, gene ispF (CLM_0110), UniProt C1FQ26, EC 4.6.1.12
  4-CDP-2-C-methyl-D-erythritol 2-phosphate = 2-C-methyl-D-erythritol 2,4-cyclic diphosphate + CMP [RHEA:23864]
  Cofactors: a divalent metal cation
  Function: Involved in the biosynthesis of isopentenyl diphosphate (IPP) and dimethylallyl diphosphate (DMAPP), two major building blocks of isoprenoid compounds. Catalyzes the conversion of 4-diphosphocytidyl-2-C-methyl-D-erythritol 2-phosphate (CDP-ME2P) to 2-C-methyl-D-erythritol 2,4-cyclodiphosphate (ME-CPP) with a corresponding release of cytidine 5-monophosphate (CMP).
  Evidence for the pathway: by sequence model

Pathway: isopentenyl diphosphate biosynthesis via DXP pathway (isoprenoid biosynthesis) in Clostridium botulinum (strain Kyoto / Type A2).
